Acetylcholine accumulation in synapses leads to Increased Cholinergic Signaling
Key event relationship 456, AOP-Wiki
Upstream event: Acetylcholine accumulation in synapses
Downstream event: Increased Cholinergic Signaling

Part of:
- Acetylcholinesterase inhibition leading to acute mortality (AOP 16)
- Acetylcholinesterase Inhibition leading to Acute Mortality via Impaired Coordination & Movement​ (AOP 312)
- Organo-Phosphate Chemicals induced inhibition of AChE  leading to impaired cognitive function (AOP 405)

Description:
Acetylcholine is a neurotransmitter and neuromodulator that can exert either excitatory or inhibitory effects, depending on the receptor it binds to. Acetylcholine mediates central and peripheral functions, including somatic and autonomic functions. Excessive accumulation of acetylcholine at neural synapses and at neural-muscular junctions results in increased cholinergic signalling.
-
Acetylcholine is generated in presynaptic neurons and released into the synaptic cleft where it can bind to both pre- and postsynaptic receptors. Acetylcholine availability is downregulated by the degratory effect of acetylcholinesterase and by negative feedback loops controlled by muscarinic M2 receptors on the presynaptic neuron within the synapse (Soreq and Seidman, 2001).

Biological plausibility:
- Biological plausibility for acetylcholine accumulation at the synapse leading to nervous system dysfunction is rooted in the well-established understanding of acetylcholine’s function as a neurotransmitter and neuromodulator. By acting upstream of a range of cellular and physiological functions, it is biologically plausible that accumulation of acetylcholine at neurological synapses will lead to systemic dysfunctions, which are often readily noticeable and measurable in clinical and research settings.

Empirical evidence:
-
The relationship between excess acetylcholine at synapses and nervous system dysfunction has been reviewed in Molecular Cell Biology, 4th Edition (Lodish, 2000). See Sections 21.4 Neurotransmitters, Synapses, and Impulse Transmission and Section 21.5 Neurotransmitter Receptors.
-
Acetylcholine is a neurotransmitter in most vertebrate and invertebrate species, but the mechanism of activity may differ. For example in insects, acetylcholine acts as a neurotransmitter between sensory neurons and the central nervous system but glutamate acts as a neurotransmitter between motor neurons and skeletal muscles (Stenersen, 2004).
-
Male quail (8-14 weeks old) were exposed to a single dose of either dichlorvos or fenitrothion via subcutaneous injection at four treatment levels. Analysis of brain tissue showed an 80% reduction of AChE, and a concurrent significant increase in acetylcholine as compared to controls. At the highest doses, mortality was preceded by vigorous tremors, lacrimation, salivation, ataxia, and respiratory distress (Kobayashi, 1984).
-
A study of male and female starlings of three age classes (5 days to >1 year), found that the LD50 for nestlings was about half of the LD50 for adult birds exposed to dicrotophos, with all exposed birds displaying impaired coordination, tremors and impaired muscle coordination. AChE inhibition increased as dose increased, and was observed in all three age classes, although to a lesser extent in the nestlings. No sex differences in LC50 or AChE inhibition were observed (Grue and Shipley, 1984).
-
Asian stinging catfish (Heteropneustes fossilis) exposed for 40 days to sublethal concentrations of oxydemeton-methyl, had a >71% inhibition of AChe in the brain and a concurrent increase of acetylcholine in brain (>200%) and muscles (>188%), with fish displaying violent body movements (tremors) followed by loss of equilibrium (Verma 1981).

Uncertainties and inconsistencies:
-
No known qualitative inconsistencies or uncertainties associated with this relationship.

References:
-
Costa. Toxic effects of pesticides. In Casarett and Doull's Toxicology: The Basic Science of Poisons. 9th ed. pp 1055-1106.
-
De Candole, C.A., Douglas, W.W., Evans, C.L., Holmes, R., Spencer, K.E., Torrance, R.W., Wilson, K.M. 1953. The failure of respiration in death by anticholinesterase poisoning. Br J Pharmacol Chemother. 8(4):466-75.
-
Picciotto MR, Higley MJ, Mineur YS., Acetylcholine as a neuromodulator: cholinergic signaling shapes nervous system function and behavior. Neuron. 2012 Oct 4;76(1):116-29.
-
Luchicchi A, Bloem B, Viaña JN, Mansvelder HD, Role LW., Illuminating the role of cholinergic signaling in circuits of attention and emotionally salient behaviors. Front Synaptic Neurosci. 2014 Oct 27;6:24. doi: 10.3389/fnsyn.2014.00024. eCollection 2014.
-
Soreq H, Seidman S., Acetylcholinesterase--new roles for an old actor. Nat Rev Neurosci. 2001 Apr;2(4):294-302.
-
Lodish H, Berk A, Zipursky SL, et al. Molecular Cell Biology. 4th edition. New York: W. H. Freeman; 2000. Section 21.4, Neurotransmitters, Synapses, and Impulse Transmission. Available from: https://www.ncbi.nlm.nih.gov/books/NBK21521/
-
Buels, K.S., Fryer, A.D. 2014. Muscarinic Receptor Antagonists: Effects on Pulmonary Function. Handb Exp Pharmacol. 2012; (208): 317–341.
-
Coulson FR1, Fryer AD. Muscarinic acetylcholine receptors and airway diseases. Pharmacol Ther. 2003 Apr;98(1):59-69.
-
Wadia RS, Sadagopan C, Amin RB, Sardesai HV. Neurological manifestations of organophosphorous insecticide poisoning. J Neurol Neurosurg Psychiatry. 1974 Jul;37(7):841-7.
-
Stenersen J. 2004. Specific enzyme inhibitors. Chemical Pesticides: Mode of action and toxicology, CRC Press, Boca Raton, FL, USA.
-
Kobayashi, H., Yuyama, A., Kudo, M., and Matsusaka, N. 1983. Effects of Organophosphorus Compounds, O,O-Dimethyl O-(2,2-Dichlorovinyl)Phosphate (DDVP) and O,O-Dimethyl O-(3-Methyl 4-Nitrophenyl)Phosphorothioate (Fenitrothion), on Brain Acetylcholine Content and Acetylcholinesterase Activity in Japanese Quail. Toxicology 28[3], 219-227.
-
Grue CE, Shipley BK. 1984. Sensitivity of nestling and adult starling to dicrotophos, an organophosphate pesticide. Environ Res 35:454–465.
-
Verma, S.R., Tonk, I.P., Gupta, A.K., Dalela, R.C. 1981. In Vivo Enzymatic Alteration in Certain Tissues of Saccobranchus Fossilis Following Exposure to Four Toxic Substances. Environ. Pollut. (Series A). 26(2), 121-127.